Reactions of EC class 2.4.1 outside named pathways (BKMS-react) (part 3 of 7)

- cyanidin 3-O-glucoside 5-O-glucosyltransferase (acyl-glucose) (EC 2.4.1.299): Delphinidin 3-O-glucoside + 1-O-Sinapoyl-beta-D-glucose <=> Delphinidin 3,5-diglucoside + Sinapate
   note: natural substrates
   ids: 
- N-acylsphingosine galactosyltransferase (EC 2.4.1.47): 1-Alkyl-2-acylglycerol + UDP-alpha-D-galactose <=> Galactosyl-1-alkyl-2-acylglycerol + UDP
   note: natural substrates, generic
   ids: 
-  (EC 2.4.1): UDP-alpha-D-galactose + 1,2-Diacyl-3-alpha-D-glucosyl-sn-glycerol <=> UDP + Galactosylglucosyldiacylglycerol
   note: natural substrates, generic
   ids: 
- 1,2-beta-oligoglucan phosphorylase (EC 2.4.1.333): 1,2-beta-D-Glucan(n) + (n-2) Orthophosphate <=> Sophorose + (n-2) D-Glucose 1-phosphate
   note: natural substrates
   ids: 
- 1,3-alpha-oligoglucan phosphorylase (EC 2.4.1.334): 1,3-alpha-D-Glucan(n) + (n-2) Orthophosphate <=> Nigerose + (n-2) beta-D-Glucose 1-phosphate
   note: natural substrates
   ids: 
-  (EC 2.4.1): UDP-kanosamine + Nebramine <=> UDP + Tobramycin
   note: natural substrates
   ids: 
- glycoprotein 3-alpha-L-fucosyltransferase (EC 2.4.1.214): GDP-L-fucose + beta-D-GlcNAc-(1->2)-alpha-D-Man-(1->3)-[alpha-D-Man-(1->6)]-beta-D-Man-(1->4)-beta-D-GlcNAc-(1->4)-[alpha-L-Fuc-(1->6)]-beta-D-GlcNAc-1-Asn <=> GDP + beta-D-GlcNAc-(1->2)-alpha-D-Man-(1->3)-[alpha-D-Man-(1->6)]-beta-D-Man-(1->4)-beta-D-GlcNAc-(1->4)-[alpha-L-Fuc-(1->6)]-[alpha-L-Fuc-(1->3)]-D-GlcNAc
   note: natural substrates
   ids: 
- N-acetyllactosaminide 3-alpha-galactosyltransferase (EC 2.4.1.87): UDP-D-galactose + Lactosylceramide <=> UDP + iGb3-Cer
   note: natural substrates, generic
   ids: 
- globotriaosylceramide 3-beta-N-acetylgalactosaminyltransferase (EC 2.4.1.79): UDP-N-acetyl-D-galactosamine + iGb3-Cer <=> UDP + iGb4-Cer
   note: natural substrates
   ids: 
- globoside alpha-N-acetylgalactosaminyltransferase (EC 2.4.1.88): UDP-N-acetyl-D-galactosamine + iGb4-Cer <=> UDP + alpha-D-GalNAc-(1->3)-beta-D-GalNAc-(1->3)-alpha-D-Gal-(1->3)-beta-D-Gal-(1->4)-beta-D-Glc-1-Cer
   note: natural substrates
   ids: 
- lactosylceramide 4-alpha-galactosyltransferase (EC 2.4.1.228): UDP-D-galactose + Paragloboside <=> UDP + IV4Gala-nLc4-Cer
   note: natural substrates, generic
   ids: 
- lactosylceramide 4-alpha-galactosyltransferase (EC 2.4.1.228): UDP-D-galactose + Globoside <=> UDP + IV4-alpha-Gal-Gb4Cer
   note: natural substrates
   ids: 
- lactosylceramide 4-alpha-galactosyltransferase (EC 2.4.1.228): UDP-D-galactose + NORint <=> UDP + NOR2 antigen
   note: natural substrates, protein
   ids: 
- globotriaosylceramide 3-beta-N-acetylgalactosaminyltransferase (EC 2.4.1.79): UDP-N-acetyl-D-galactosamine + Paragloboside <=> UDP + PX2
   note: natural substrates, generic
   ids: 
- globotriaosylceramide 3-beta-N-acetylgalactosaminyltransferase (EC 2.4.1.79): UDP-N-acetyl-D-galactosamine + IV4-alpha-Gal-Gb4Cer <=> UDP + NORint
   note: natural substrates
   ids: 
- 1,2-beta-oligomannan phosphorylase (EC 2.4.1.340): 1,2-beta-Oligomannan(n) + Orthophosphate <=> 1,2-beta-Oligomannan(n-1) + D-Mannose 1-phosphate
   note: natural substrates, polymer
   ids: 
- dolichyl-phosphate-mannose-protein mannosyltransferase (EC 2.4.1.109): Dolichyl phosphate D-mannose + [Protein]-L-threonine <=> Dolichyl phosphate + 3-O-(alpha-D-Mannosyl)-L-threonyl-[protein]
   note: natural substrates, protein
   ids: 
- protein O-mannose beta-1,4-N-acetylglucosaminyltransferase (EC 2.4.1.312): UDP-N-acetyl-D-glucosamine + alpha-D-Man-1-Ser/Thr <=> UDP + beta-D-GlcNAc-(1->4)-alpha-D-Man-1-Ser/Thr
   note: natural substrates
   ids: 
-  (EC 2.4.1): dTDP-4-hydroxyamino-4,6-dideoxy-alpha-D-glucose + Calicheamicinone <=> dTDP + Calicheamicin T0
   note: natural substrates
   ids: 
-  (EC 2.4.1): dTDP-4-deoxy-4-thio-alpha-D-digitoxose + Calicheamicin T0 <=> dTDP + 4-Deoxy-4-thio-alpha-D-digitoxosyl-calicheamicin T0
   note: natural substrates
   ids: 
-  (EC 2.4.1): dTDP-3-O-methyl-beta-L-rhamnose + Calicheamicin alpha1(I) <=> dTDP + Calicheamicin gamma(1)I
   note: natural substrates
   ids: 
-  (EC 2.4.1): dTDP-3-O-methyl-beta-L-rhamnose + Calicheamicin PsAg <=> dTDP + Calicheamicin alpha3(I)
   note: natural substrates
   ids: 
- rhamnogalacturonan I rhamnosyltransferase (EC 2.4.1.351): UDP-L-rhamnose + alpha-D-Galacturonosyl-[(1->2)-alpha-L-rhamnosyl-(1->4)-alpha-D-galacturonosyl]n <=> UDP + [(1->2)-alpha-L-Rhamnosyl-(1->4)-alpha-D-galacturonosyl]n
   note: natural substrates, polymer
   ids: 
-  (EC 2.4.1): GDP-D-mannose + Triacylated phosphatidyl-myo-inositol dimannoside <=> GDP + Triacylated phosphatidyl-myo-inositol trimannoside
   note: natural substrates, generic
   ids: 
-  (EC 2.4.1): GDP-D-mannose + Tetraacylated phosphatidyl-myo-inositol dimannoside <=> GDP + Tetraacylated phosphatidyl-myo-inositol trimannoside
   note: natural substrates, generic
   ids: 
-  (EC 2.4.1): beta-D-Mannosylphosphodecaprenol + Triacylated phosphatidyl-myo-inositol tetramannoside <=> Decaprenol phosphate + Triacylated phosphatidyl-myo-inositol pentamannoside
   note: natural substrates, generic
   ids: 
-  (EC 2.4.1): beta-D-Mannosylphosphodecaprenol + Tetraacylated phosphatidyl-myo-inositol tetramannoside <=> Decaprenol phosphate + Tetraacylated phosphatidyl-myo-inositol pentamannoside
   note: natural substrates, generic
   ids: 
- rhamnopyranosyl-N-acetylglucosaminyl-diphospho-decaprenol beta-1,4/1,5-galactofuranosyltransferase (EC 2.4.1.287): UDP-alpha-D-galactofuranose + Rhamnosyl-N-acetyl-glucosaminyl-decaprenyl diphosphate <=> UDP + Glycolipid 3
   note: natural substrates
   ids: 
- rhamnopyranosyl-N-acetylglucosaminyl-diphospho-decaprenol beta-1,4/1,5-galactofuranosyltransferase (EC 2.4.1.287): UDP-alpha-D-galactofuranose + Glycolipid 3 <=> UDP + Glycolipid 4
   note: natural substrates
   ids: 
- galactofuranosylgalactofuranosylrhamnosyl-N-acetylglucosaminyl-diphospho-decaprenol beta-1,5/1,6-galactofuranosyltransferase (EC 2.4.1.288): UDP-alpha-D-galactofuranose + Glycolipid 4 <=> UDP + Glycolipid 5
   note: natural substrates
   ids: 
- protein O-mannose beta-1,3-N-acetylgalactosaminyltransferase (EC 2.4.1.313): beta-D-GlcNAc-(1->4)-alpha-D-Man-1-Ser/Thr + UDP-N-acetyl-D-galactosamine <=> O-mannose core M3 + UDP
   note: natural substrates
   ids: 
-  (EC 2.4.1): beta-D-Xyl-(1->4)-Rib-ol-5-P-(->1)-Rib-ol-5-P-(->3)-beta-D-GalNAc-(1->3)-beta-D-GlcNAc-(1->4)-alpha-D-Man6P-1-Ser/Thr + UDP-D-glucuronate <=> beta-D-GlcA-(1->4)-beta-D-Xyl-(1->4)-Rib-ol-5-P-(->1)-Rib-ol-5-P-(->3)-beta-D-GalNAc-(1->3)-beta-D-GlcNAc-(1->4)-alpha-D-Man6P-1-Ser/Thr + UDP
   note: natural substrates
   ids: 
-  (EC 2.4.1): alpha-D-Xyl-(1->3)-beta-D-GlcA-(1->4)-beta-D-Xyl-(1->4)-Rib-ol-5-P-(->1)-Rib-ol-5-P-(->3)-beta-D-GalNAc-(1->3)-beta-D-GlcNAc-(1->4)-alpha-D-Man6P-1-Ser/Thr + UDP-D-glucuronate <=> beta-D-GlcA-(1->3)-alpha-D-Xyl-(1->3)-beta-D-GlcA-(1->4)-beta-D-Xyl-(1->4)-Rib-ol-5-P-(->1)-Rib-ol-5-P-(->3)-beta-D-GalNAc-(1->3)-beta-D-GlcNAc-(1->4)-alpha-D-Man6P-1-Ser/Thr + UDP
   note: natural substrates
   ids: 
- poly(ribitol-phosphate) beta-N-acetylglucosaminyltransferase (EC 2.4.1.355): [5)-Rib-ol-1-P-]n + UDP-N-acetyl-D-glucosamine <=> [5)-[beta-D-GlcNAc-(1->)]-Rib-ol-1-P-]n + UDP
   note: natural substrates, polymer
   ids: 
-  (EC 2.4.1): alpha-D-Man-(1->4)-alpha-D-GlcN-(1->6)-Ino(acyl)-P + Dolichyl phosphate D-mannose <=> alpha-D-Man-(1->6)-alpha-D-Man-(1->4)-alpha-D-GlcN-(1->6)-Ino(acyl)-P + Dolichyl phosphate
   note: natural substrates, generic
   ids: 
- galactosylgalactosylxylosylprotein 3-beta-glucuronosyltransferase (EC 2.4.1.135): UDP-D-glucuronate + T antigen <=> UDP + Glucuronylated core 1 glycans (linear)
   note: natural substrates, generic
   ids: 
- polymannosyl GlcNAc-diphospho-ditrans,octacis-undecaprenol 2,3-alpha-mannosylpolymerase (EC 2.4.1.371): 2 GDP-mannose + alpha-D-Man-(1->2)-alpha-D-Man-(1->2)-[alpha-D-Man-(1->3)-alpha-D-Man-(1->3)-alpha-D-Man-(1->2)-alpha-D-Man-(1->2)]n-alpha-D-Man-(1->3)-alpha-D-Man-(1->3)-alpha-D-Man-(1->3)-alpha-D-GlcNAc-diphospho-ditrans,octacis-undecaprenol <=> 2 GDP + [alpha-D-Man-(1->3)-alpha-D-Man-(1->3)-alpha-D-Man-(1->2)-alpha-D-Man-(1->2)]n-alpha-D-Man-(1->3)-alpha-D-Man-(1->3)-alpha-D-Man-(1->3)-alpha-D-GlcNAc-diphospho-ditrans,octacis-undecaprenol
   note: natural substrates, polymer
   ids: 
- beta-1,2-mannooligosaccharide synthase (EC 2.4.1.374): GDP-mannose + 1,2-beta-Oligomannan(n) <=> GDP + 1,2-beta-Oligomannan(n+1)
   note: natural substrates, polymer
   ids: 
- dTDP-Rha:alpha-D-Gal-diphosphoundecaprenol alpha-1,3-rhamnosyltransferase (EC 2.4.1.377): dTDP-L-rhamnose + alpha-D-Galactosyl-diphospho-ditrans,octacis-undecaprenol <=> dTDP + alpha-L-Rha-(1->3)-alpha-D-Gal-1-PP-Und
   note: natural substrates
   ids: 
- GDP-mannose:alpha-L-Rha-(1->3)-alpha-D-Gal-PP-Und alpha-1,4-mannosyltransferase (EC 2.4.1.378): GDP-D-mannose + alpha-L-Rha-(1->3)-alpha-D-Gal-1-PP-Und <=> GDP + alpha-D-Man-(1->4)-alpha-L-Rha-(1->3)-alpha-D-Gal-1-PP-Und
   note: natural substrates
   ids: 
- GDP-Man:alpha-D-Gal-diphosphoundecaprenol alpha-1,3-mannosyltransferase (EC 2.4.1.379): GDP-D-mannose + alpha-D-Galactosyl-diphospho-ditrans,octacis-undecaprenol <=> GDP + alpha-D-Man-(1->3)-alpha-D-Gal-1-PP-Und
   note: natural substrates
   ids: 
- GDP-Man:alpha-D-Man-(1->3)-alpha-D-Gal diphosphoundecaprenol alpha-1,2-mannosyltransferase (EC 2.4.1.380): GDP-D-mannose + alpha-D-Man-(1->3)-alpha-D-Gal-1-PP-Und <=> GDP + alpha-D-Man-(1->2)-alpha-D-Man-(1->3)-alpha-D-Gal-1-PP-Und
   note: natural substrates
   ids: 
- dTDP-Rha:alpha-D-Man-(1->3)-alpha-D-Gal diphosphoundecaprenol alpha-1,2-rahmnosyltransferase (EC 2.4.1.381): dTDP-L-rhamnose + alpha-D-Man-(1->2)-alpha-D-Man-(1->3)-alpha-D-Gal-1-PP-Und <=> dTDP + alpha-L-Rha-(1->2)-alpha-D-Man-(1->2)-alpha-D-Man-(1->3)-alpha-D-Gal-1-PP-Und
   note: natural substrates
   ids: 
- CDP-abequose:alpha-L-Rha2OAc-(1->2)-alpha-D-Man-(1->2)-alpha-D-Man-(1->3)-alpha-D-Gal-PP-Und alpha-1,3-abequosyltransferase (EC 2.4.1.382): CDP-abequose + alpha-L-RhaAc-(1->2)-alpha-D-Man-(1->2)-alpha-D-Man-(1->3)-alpha-D-Gal-1-PP-Und <=> CDP + alpha-D-Abe-(1->3)-alpha-L-RhaAc-(1->2)-alpha-D-Man-(1->2)-alpha-D-Man-(1->3)-alpha-D-Gal-1-PP-Und
   note: natural substrates
   ids: 
- GDP-Man:alpha-L-Rha-(1->3)-alpha-D-Gal-PP-Und beta-1,4-mannosyltransferase (EC 2.4.1.383): GDP-D-mannose + alpha-L-Rha-(1->3)-alpha-D-Gal-1-PP-Und <=> GDP + beta-D-Man-(1->4)-alpha-L-Rha-(1->3)-alpha-D-Gal-1-PP-Und
   note: natural substrates
   ids: 
-  (EC 2.4.1): UDP-D-glucose + alpha-AATGal-1-PP-Und <=> UDP + beta-D-Glc-(1->3)-alpha-AATGal-1-PP-Und
   note: natural substrates
   ids: 
-  (EC 2.4.1): UDP-N-acetyl-D-galactosamine + Rib-ol-5-P-(->6)-beta-D-Glc-(1->3)-alpha-AATGal-1-PP-Und <=> UDP + beta-D-GalNAc-(1<->1)-Rib-ol-5-P-(->6)-beta-D-Glc-(1->3)-alpha-AATGal-1-PP-Und
   note: natural substrates
   ids: 
-  (EC 2.4.1): UDP-N-acetyl-D-galactosamine + beta-D-GalNAc-(1<->1)-Rib-ol-5-P-(->6)-beta-D-Glc-(1->3)-alpha-AATGal-1-PP-Und <=> UDP + alpha-D-GalNAc-(1->3)-beta-D-GalNAc-(1<->1)-Rib-ol-5-P-(->6)-beta-D-Glc-(1->3)-alpha-AATGal-1-PP-Und
   note: natural substrates
   ids: 
-  (EC 2.4.1): n Cho-P-(->6)-alpha-D-GalNAc-(1->3)-[Cho-P-(->6)]-beta-D-GalNAc-(1<->1)-Rib-ol-5-P-(->6)-beta-D-Glc-(1->3)-alpha-AATGal-1-PP-Und <=> (n-1) di-trans,poly-cis-Undecaprenyl diphosphate + Cho-P-(->6)-[[4)]-alpha-D-GalNAc-(1->3)-[Cho-P-(->6)]-beta-D-GalNAc-(1<->1)-Rib-ol-5-P-(->6)-beta-D-Glc-(1->3)-alpha-AATGal-(1->]n-(1->4)-[Cho-P-(->6)]-alpha-D-GalNAc-(1->3)-[Cho-P-(->6)]-beta-D-GalNAc-(1<->1)-Rib-ol-5-P-(->6)-beta-D-Glc-(1->3)-alpha-AATGal-1-PP-Und
   note: natural substrates, generic, polymer
   ids: 
-  (EC 2.4.1): n UDP-N-acetyl-D-glucosamine + [1)-Rib-ol-5-P-]n-(->1)-Gro-3-P-(->1)-Gro-3-P-(->4)-beta-ManNAc-(1->4)-alpha-D-GlcNAc-1-PP-Und <=> n UDP + beta-D-GlcNAc-(1->3)-[[1)]-Rib-ol-5-P-]n-(->1)-Gro-3-P-(->1)-Gro-3-P-(->4)-beta-ManNAc-(1->4)-alpha-D-GlcNAc-1-PP-Und
   note: natural substrates, polymer
   ids: 
-  (EC 2.4.1): UDP-D-galactose + alpha-Glc-DAG <=> UDP + GalGlc-DAG
   note: natural substrates, generic
   ids: 
-  (EC 2.4.1): Phenyllactate + UDP-glucose <=> Phenyllactylglucose + UDP
   note: natural substrates
   ids: 
- GlcNAc-beta-1,3-Gal beta-1,6-N-acetylglucosaminyltransferase (distally acting) (EC 2.4.1.386): UDP-N-acetyl-alpha-D-glucosamine + beta-D-GlcNAc-(1->3)-beta-D-Gal-(1->4)-D-GlcNAc <=> UDP + beta-D-GlcNAc-(1->6)-[beta-D-GlcNAc-(1->3)]-beta-D-Gal-(1->4)-D-GlcNAc
   note: natural substrates
   ids: 
- (N-acetylneuraminyl)-galactosylglucosylceramide N-acetylgalactosaminyltransferase (EC 2.4.1.92): UDP-N-acetyl-D-galactosamine + Lactosylceramide sulfate <=> UDP + Gangliotriaosylceramide-II3 sulfate
   note: natural substrates, generic
   ids: 
- 1,3-beta-D-glucan phosphorylase (EC 2.4.1.97): laminaran + phosphate = alpha-D-glucopyranose 1-phosphate + laminaran
   note: natural substrates
   ids: MetaCyc 13-BETA-GLUCAN-PHOSPHORYLASE-RXN
- alpha-1,4-glucan-protein synthase (ADP-forming) (EC 2.4.1.113): ADP-alpha-D-glucose + [glycogenin] = alpha-D-glucosyl-[glycogenin] + ADP + H+
   note: natural substrates
   ids: MetaCyc 2.4.1.113-RXN
- alternansucrase (EC 2.4.1.140): sucrose + alpha-D-glucan = D-fructofuranose + alternan
   note: natural substrates, polymer
   ids: MetaCyc 2.4.1.140-RXN
- N-acetylneuraminylgalactosylglucosylceramide beta-1,4-N-acetylgalactosaminyltransferase (EC 2.4.1.165): UDP-N-acetyl-alpha-D-galactosamine + ganglioside GM3 = N-acetyl-beta-D-galactosaminyl-(1rarr4)-[alpha-N-acetylneuraminyl-(2rarr3)]-beta-D-galactosyl-(1rarr4)-beta-D-glucosyl-(1harr1)-ceramide + UDP + H+
   note: natural substrates, generic
   ids: MetaCyc 2.4.1.165-RXN
- beta-mannosylphosphodecaprenol-mannooligosaccharide 6-mannosyltransferase (EC 2.4.1.199): 1,6-alpha-D-mannosyloligosaccharide + trans,octacis-decaprenylphospho-beta-D-mannose = 1,6-alpha-D-mannosyloligosaccharide + trans,octacis-decaprenyl phosphate
   note: natural substrates, generic, polymer
   ids: MetaCyc 2.4.1.199-RXN
- alpha-1,6-mannosyl-glycoprotein 4-beta-N-acetylglucosaminyltransferase (EC 2.4.1.201): UDP-N-acetyl-alpha-D-glucosamine + {beta-D-GlcNAc-(1rarr2)-[beta-D-GlcNAc-(1rarr4)]-alpha-D-Man-(1rarr3)-[beta-D-GlcNAc-(1rarr2)-[beta-D-GlcNAc-(1rarr6)]-alpha-D-Man-(1rarr6)]-beta-D-Man-(1rarr4)-beta-D-GlcNAc-(1rarr4)-beta-D-GlcNAc}-N-Asn-[protein] = [(2,4),(2,4,6)]-N-linked glycan + H+ + UDP
   note: natural substrates, protein
   ids: MetaCyc 2.4.1.201-RXN
- xyloglucan:xyloglucosyl transferase (EC 2.4.1.207): donor xyloglucan + acceptor xyloglucan = donor Xyloglucan with cleaved xyloglucanyl segment + acceptor xyloglucan with xyloglucanyl segment
   note: natural substrates, generic, polymer
   ids: MetaCyc 2.4.1.207-RXN
- hyaluronan synthase (EC 2.4.1.212): UDP-alpha-D-glucuronate + N-acetyl-alpha-D-glucosaminyl-[hyaluronan] = beta-D-glucuronosyl-[hyaluronan] + UDP
   note: natural substrates
   ids: MetaCyc 2.4.1.212-RXN
- glycoprotein 3-alpha-L-fucosyltransferase (EC 2.4.1.214): GDP-beta-L-fucose + Man3(GlcNAc)4-[protein] = beta-D-GlcNAc-(1rarr2)-alpha-D-Man-(1rarr3)-[beta-D-GlcNAc-(1rarr2)-alpha-D-Man-(1rarr6)]-[beta-D-Xyl-(1rarr2)]-beta-D-Man-(1rarr4)-beta-D-GlcNAc-(1rarr4)-[alpha-L-Fuc-(1rarr3)]-beta-D-GlcNAc}-N-Asn-[protein] + H+ + GDP
   note: natural substrates, protein
   ids: MetaCyc 2.4.1.214-RXN
- peptide-O-fucosyltransferase (EC 2.4.1.221): GDP-beta-L-fucose + [protein]-L-serine = GDP + [protein]-3-O-alpha-L-fucosyl-L-serine + H+
   note: natural substrates, protein
   ids: MetaCyc 2.4.1.221-RXN
- O-fucosylpeptide 3-beta-N-acetylglucosaminyltransferase (EC 2.4.1.222): UDP-N-acetyl-alpha-D-glucosamine + [protein with EGF-like domain]-3-O-alpha-L-fucosy-(L-serine/L-threonine) = UDP + [protein with EGF-like domain]-3-O-[N-acteyl-beta-D-glucosaminyl-(1rarr3)-alpha-L-fucosyl]-(L-serine/L-threonine) + H+
   note: natural substrates, protein
   ids: MetaCyc 2.4.1.222-RXN
- [Skp1-protein]-hydroxyproline N-acetylglucosaminyltransferase (EC 2.4.1.229): UDP-N-acetyl-alpha-D-glucosamine + [protein]-trans-4-hydroxy-L-proline = protein-O-(N-acetyl-D-glucosaminyl)-trans-4-hydroxy-L-proline + UDP + H+
   note: natural substrates, protein
   ids: MetaCyc 2.4.1.229-RXN
- flavonol 7-O-beta-glucosyltransferase (EC 2.4.1.237): UDP-alpha-D-glucose + flavonol = flavonol-7-O-beta-D-glucosides + UDP + H+
   note: natural substrates, generic
   ids: MetaCyc 2.4.1.237-RXN
- 1,4-alpha-glucan 6-alpha-glucosyltransferase (EC 2.4.1.24): (1rarr4)-alpha-D-glucan = (1rarr4)-alpha-D-glucan + (1,6)-alpha-D-glucosyl-(1,4)-alpha-glucan
   note: natural substrates, polymer
   ids: MetaCyc 2.4.1.24-RXN
- 6G-fructosyltransferase (EC 2.4.1.243): inulin = inulin + [1-beta-D-fructofuranosyl-(2->1)](n)-[beta-D-fructofuranosyl-(2->6)]-alpha-D-glucopyranoside
   note: natural substrates
   ids: MetaCyc 2.4.1.243-RXN
- N-acetyl-beta-glucosaminyl-glycoprotein 4-beta-N-acetylgalactosaminyltransferase (EC 2.4.1.244): UDP-N-acetyl-alpha-D-galactosamine + N-acetyl-beta-D-glucosaminyl-R = N-acetyl-beta-D-galactosaminyl-(1->4)-N-acetyl-beta-D-glucosaminyl-[protein] + H+ + UDP
   note: natural substrates, generic, protein
   ids: MetaCyc 2.4.1.244-RXN
- DNA alpha-glucosyltransferase (EC 2.4.1.26): UDP-alpha-D-glucose + 5-hydroxymethylcytosine in DNA = UDP + alpha-glucosyl-hydroxymethylcytosine in DNA + H+
   note: natural substrates, nucleotide
   ids: MetaCyc 2.4.1.26-RXN
- DNA beta-glucosyltransferase (EC 2.4.1.27): UDP-alpha-D-glucose + 5-hydroxymethylcytosine in DNA = UDP + beta-glucosyl-hydroxymethylcytosine in DNA + H+
   note: natural substrates, nucleotide
   ids: MetaCyc 2.4.1.27-RXN
- glucosyl-DNA beta-glucosyltransferase (EC 2.4.1.28): UDP-alpha-D-glucose + beta-glucosyl-hydroxymethylcytosine in DNA = UDP + beta-D-glucosyl-(1rarr4)-beta-D-glucosyl-hydroxymethylcytosine in DNA + H+
   note: natural substrates, nucleotide
   ids: MetaCyc 2.4.1.28-RXN
- glucomannan 4-beta-mannosyltransferase (EC 2.4.1.32): GDP-alpha-D-mannose + glucomannan = GDP + glucomannan
   note: natural substrates, polymer
   ids: MetaCyc 2.4.1.32-RXN
- fucosylgalactoside 3-alpha-galactosyltransferase (EC 2.4.1.37): UDP-alpha-D-galactose + H antigen = B antigen + UDP + H+
   note: natural substrates, protein
   ids: MetaCyc 2.4.1.37-RXN
- glycoprotein-fucosylgalactoside alpha-N-acetylgalactosaminyltransferase (EC 2.4.1.40): UDP-N-acetyl-alpha-D-galactosamine + H antigen = A antigen + UDP + H+
   note: natural substrates, protein
   ids: MetaCyc 2.4.1.40-RXN
- phosphopolyprenol glucosyltransferase (EC 2.4.1.78): UDP-alpha-D-glucose + di-trans,octa-cis-undecaprenyl phosphate = beta-D-Glc-PP-Und + UDP
   note: Atom mapping was determined according to |CITS: [26729507]|.; natural substrates
   ids: MetaCyc 2.4.1.78-RXN
- protein N-acetylglucosaminyltransferase (EC 2.4.1.94): UDP-N-acetyl-alpha-D-glucosamine + [protein]-L-asparagine = [protein]-N4-(N-acetyl-beta-D-glucosaminyl)-L-asparagine + UDP + H+
   note: natural substrates, protein
   ids: MetaCyc 2.4.1.94-RXN
- cellodextrin phosphorylase (EC 2.4.1.49): cellodextrin + phosphate = 1,4-beta-D-glucan + alpha-D-glucopyranose 1-phosphate
   note: natural substrates, polymer
   ids: MetaCyc CELLODEXTRIN-PHOSPHORYLASE-RXN
- 13-hydroxydocosanoate 13-beta-glucosyltransferase (EC 2.4.1.158): UDP-alpha-D-glucose + 13-beta-D-glucosyloxydocosanoate = sophorosyloxydocosanoate + UDP + H+
   note: natural substrates
   ids: MetaCyc GLUCOSYLOXYDOCOSANOATE-TRANS-RXN
- glycogen phosphorylase (EC 2.4.1.1): glycogen + phosphate = maltotetraose + alpha-D-glucopyranose 1-phosphate
   note: natural substrates
   ids: MetaCyc GLYMALTOPHOSPHORYL-RXN
- cycloisomaltooligosaccharide glucanotransferase (EC 2.4.1.248): (1rarr6)-alpha-D-glucan = cycloisomaltooligosaccharide
   note: natural substrates, generic, polymer
   ids: MetaCyc RXN-11110
- hyaluronan synthase (EC 2.4.1.212): UDP-N-acetyl-alpha-D-glucosamine + beta-D-glucuronosyl-[hyaluronan] = N-acetyl-alpha-D-glucosaminyl-[hyaluronan] + UDP
   note: natural substrates
   ids: MetaCyc RXN-11627
-  (EC 2.4.1): UDP-alpha-D-glucose + 4-(indol-3-yl)butanoate = 4-(indol-3-yl)butanoyl-beta-D-glucose + UDP
   note: natural substrates
   ids: MetaCyc RXN-11655
-  (EC 2.4.1): (3R)-3-hydroxyacyl-[acyl-carrier protein] + coenzyme A = 2,3,4-saturated (3R)-3-hydroxyacyl-CoA + soluble [acyl-carrier protein]
   note: natural substrates, generic, protein
   ids: MetaCyc RXN-11785
- sterol 3beta-glucosyltransferase (EC 2.4.1.173): UDP-alpha-D-glucose + brassicasterol = UDP + brassicasterol 3-O-beta-D-glucoside + H+
   note: natural substrates
   ids: MetaCyc RXN-12125
- sterol 3beta-glucosyltransferase (EC 2.4.1.173): UDP-alpha-D-glucose + stigmasterol = UDP + stigmasterol 3-O-beta-D-glucoside + H+
   note: natural substrates
   ids: MetaCyc RXN-12126
- sterol 3beta-glucosyltransferase (EC 2.4.1.173): UDP-alpha-D-glucose + cholesterol = UDP + cholesteryl-beta-D-glucoside + H+
   note: natural substrates
   ids: MetaCyc RXN-12127
- glycogen phosphorylase (EC 2.4.1.1): linear malto-oligosaccharide + phosphate = linear malto-oligosaccharide + alpha-D-glucopyranose 1-phosphate
   note: natural substrates, generic, polymer
   ids: MetaCyc RXN-12392
- 2'-deamino-2'-hydroxyneamine 1-alpha-D-kanosaminyltransferase (EC 2.4.1.301): UDP-alpha-D-glucose + paromamine = 3''-deamino-3''-hydroxykanamycin C + UDP + H+
   note: natural substrates
   ids: MetaCyc RXN-13164
- anthocyanidin 3-O-coumaroylrutinoside 5-O-glucosyltransferase (EC 2.4.1.296): UDP-alpha-D-glucose + anthocyanidin 3-O-(4-coumaroyl-alpha-L-rhamnosyl-(1rarr6)-beta-D-glucoside = anthocyanidin 3-O-(4-coumaroyl-alpha-L-rhamnosyl-(1rarr6)-beta-D-glucoside) 5-O-glucoside + UDP + H+
   note: natural substrates
   ids: MetaCyc RXN-13964
- 4-alpha-glucanotransferase (EC 2.4.1.25): maltopentaose + D-glucopyranose = maltotetraose + maltose
   note: natural substrates
   ids: MetaCyc RXN-14260
- 4-alpha-glucanotransferase (EC 2.4.1.25): maltohexaose + D-glucopyranose = maltopentaose + maltose
   note: natural substrates
   ids: MetaCyc RXN-14261
- soyasapogenol glucuronosyltransferase (EC 2.4.1.262): UDP-alpha-D-glucuronate + soyasapogenol E = soyasapogenol E 3-O-beta-glucuronate + UDP + H+
   note: natural substrates
   ids: MetaCyc RXN-14288
- glucuronosyltransferase (EC 2.4.1.17): UDP-alpha-D-glucuronate + glucosyl-(heptosyl)3-Kdo2-lipid A-phosphate (E. coli) = glucosyl-(heptosyl)3-glucosyluronate-Kdo2-lipid A-phosphate + UDP + H+
   note: natural substrates
   ids: MetaCyc RXN-14361
- UDP-Gal:alpha-D-GlcNAc-diphosphoundecaprenol beta-1,4-galactosyltransferase (EC 2.4.1.304): UDP-alpha-D-galactose + alpha-D-GlcNAc-PP-Und = beta-D-Gal-(1rarr4)-alpha-D-GlcNAc-PP-undecaprenol + UDP + H+
   note: natural substrates
   ids: MetaCyc RXN-14557
- peptidoglycan glycosyltransferase (EC 2.4.1.129): peptidoglycan + lipid II = peptidoglycan + di-trans,octa-cis-undecaprenyl diphosphate
   note: natural substrates
   ids: MetaCyc RXN-14712
-  (EC 2.4.1): dTDP-beta-L-4-epi-vancosamine + chloroorienticin B = chloroeremomycin + dTDP + H+
   note: natural substrates
   ids: MetaCyc RXN-14839
-  (EC 2.4.1): UDP-alpha-D-glucose + tylosin = 2'-[O-(beta-D-glucopyranosyl)]-tylosin + UDP + H+
   note: natural substrates
   ids: MetaCyc RXN-15073
- diglucosyl diacylglycerol synthase (1,6-linking) (EC 2.4.1.315): UDP-alpha-D-glucose + 1,2-diacyl-3-O-[beta-D-glucopyranosyl-(1->6)-O-beta-D-glucopyranosyl]-sn-glycerol = 1,2-diacyl-3-O-[beta-D-glucopyranosyl-(1->6)-O-beta-D-glucopyranosyl-(1->6)-beta-D-glucopyranosyl]-sn-glycerol + UDP + H+
   note: natural substrates, generic
   ids: MetaCyc RXN-15118
-  (EC 2.4.1): UDP-alpha-D-glucose + loganetin = loganin + UDP + H+
   note: natural substrates
   ids: MetaCyc RXN-15240
- kojibiose phosphorylase (EC 2.4.1.230): selaginose + phosphate = alpha,alpha-trehalose + beta-D-glucopyranose 1-phosphate
   note: natural substrates
   ids: MetaCyc RXN-15358
- peptidoglycan glycosyltransferase (EC 2.4.1.129): nascent peptidoglycan with (L-alanyl-gamma-D-glutamyl-L-lysyl-D-alanyl-D-alanine) pentapeptide + Und-PP-[beta-D-GlcNAc-(1->4)]-MurNAc-L-Ala-gamma-D-Glu-L-Lys-D-Ala-D-Ala = di-trans,octa-cis-undecaprenyl diphosphate + nascent peptidoglycan with (L-alanyl-gamma-D-glutamyl-L-lysyl-D-alanyl-D-alanine) pentapeptide
   note: natural substrates, generic
   ids: MetaCyc RXN-15521
- 1,2-beta-oligoglucan phosphorylase (EC 2.4.1.333): 1,2-beta-D-glucan + phosphate = 1,2-beta-D-glucan + alpha-D-glucopyranose 1-phosphate
   note: natural substrates, polymer
   ids: MetaCyc RXN-15696
- 1,3-alpha-oligoglucan phosphorylase (EC 2.4.1.334): 1,3-alpha-D-glucan + phosphate = 1,3-alpha-D-glucan + beta-D-glucopyranose 1-phosphate
   note: natural substrates, polymer
   ids: MetaCyc RXN-15697
- galactolipid galactosyltransferase (EC 2.4.1.184): 1,2-diacyl-3-O-(beta-D-galactopyranosyl)-sn-glycerol + 1,2-diacyl-3-O-[beta-D-galactosyl-(1rarr6)-beta-D-galactosyl]-sn-glycerol = trigalactosyldiacylglycerol + 1,2-diacyl-sn-glycerol
   note: natural substrates, generic
   ids: MetaCyc RXN-16634
-  (EC 2.4.1): UDP-alpha-D-glucose + 1,6-beta-D-glucan = 1,6-beta-D-glucan + UDP
   note: natural substrates, polymer
   ids: MetaCyc RXN-16965
-  (EC 2.4.1.M6): C32-phosphomycoketide + GDP-alpha-D-mannose = beta-D-mannosyl C32-phosphomycoketide + GDP
   note: natural substrates
   ids: MetaCyc RXN-17204
- 1,2-beta-oligomannan phosphorylase (EC 2.4.1.340): (1rarr2)-beta-D-mannan oligosaccharide + phosphate = (1rarr2)-beta-D-mannan oligosaccharide + alpha-D-mannose 1-phosphate
   note: natural substrates, generic, polymer
   ids: MetaCyc RXN-17502
-  (EC 2.4.1.M12): UDP-alpha-D-glucose + (-)-epicatechin = (-)-epicatechin-3'-O-glucoside + UDP + H+
   note: natural substrates
   ids: MetaCyc RXN-17697
-  (EC 2.4.1): alpha-D-galactoside + lactose = globotriose + alcohol
   note: natural substrates
   ids: MetaCyc RXN-17829
-  (EC 2.4.1): UDP-alpha-D-galactose + 1,2-diacyl-3-O-(alpha-D-glucopyranosyl)-sn-glycerol = 1,2-diacyl-3-O-(alpha-D-galactopyranosyl-(1rarr2)-O-alpha-D-glucopyranosyl)-sn-glycerol + UDP + H+
   note: natural substrates, generic
   ids: MetaCyc RXN-18054
- N-hydroxythioamide S-beta-glucosyltransferase (EC 2.4.1.195): UDP-alpha-D-glucose + (Z)-omega-(methylsulfanyl)alkyl-thiohydroximate = (Z)-S-glucosyl-N-hydroxy-omega-(methylsulfanyl)alkimidothioate + UDP + H+
   note: natural substrates, generic
   ids: MetaCyc RXN-18178
- GDP-Fuc:beta-D-Gal-1,3-alpha-D-GalNAc-1,3-alpha-GalNAc-diphosphoundecaprenol alpha-1,2-fucosyltransferase (EC 2.4.1.308): GDP-beta-L-fucose + type 3 histo-blood group antigen precursor disaccharide = H type 3 histo-blood group antigen + GDP + H+
   note: natural substrates, protein
   ids: MetaCyc RXN-18237
- type 1 galactoside alpha-(1,2)-fucosyltransferase (EC 2.4.1.69): GDP-beta-L-fucose + type 4 histo-blood group antigen precursor disaccharide = H type 4 histo-blood group antigen + GDP + H+
   note: natural substrates, protein
   ids: MetaCyc RXN-18238
- type 1 galactoside alpha-(1,2)-fucosyltransferase (EC 2.4.1.69): GDP-beta-L-fucose + type 5 histo-blood group antigen precursor disaccharide = H type 5 histo-blood group antigen + GDP + H+
   note: natural substrates, protein
   ids: MetaCyc RXN-18239
- type 2 galactoside alpha-(1,2)-fucosyltransferase (EC 2.4.1.344): GDP-beta-L-fucose + type 6 histo-blood group antigen precursor disaccharide = H type 6 histo-blood group antigen + GDP + H+
   note: natural substrates, protein
   ids: MetaCyc RXN-18240
- glycogen phosphorylase (EC 2.4.1.1): long-linear alpha-D-glucan + phosphate = long-linear alpha-D-glucan + alpha-D-glucopyranose 1-phosphate
   note: natural substrates, polymer
   ids: MetaCyc RXN-1826
- 4-galactosyl-N-acetylglucosaminide 3-alpha-L-fucosyltransferase (EC 2.4.1.152): GDP-beta-L-fucose + alphaNeuNAc-(2rarr3)-betaGal-(1rarr4)-betaGlcNAc-(1rarr3)-betaGal-(1rarr4)-betaGlcNAc-R = VIM-2 epitope + H+ + GDP
   note: natural substrates, generic
   ids: MetaCyc RXN-18260
- 4-galactosyl-N-acetylglucosaminide 3-alpha-L-fucosyltransferase (EC 2.4.1.152): GDP-beta-L-fucose + VIM-2 epitope = difucosylated sialylated Lewis x epitope + GDP + H+
   note: natural substrates
   ids: MetaCyc RXN-18261
- N-acetylgalactosaminide beta-1,3-galactosyltransferase (EC 2.4.1.122): UDP-alpha-D-galactose + N-acetyl-alpha-D-galactosaminide = type 3 histo-blood group antigen precursor disaccharide + UDP + H+
   note: natural substrates, protein
   ids: MetaCyc RXN-18266
- 4-alpha-glucanotransferase (EC 2.4.1.25): long-linear alpha-D-glucan + D-glucopyranose = short 1,4-alpha-D-glucan
   note: The enzyme transfers a segment of a (1→4)-α-D-glucan to a new position in an acceptor, which may be glucose or a (1→4)-α-D-glucan.  This entry covers the former separate entry for EC 2.4.1.3 (amylomaltase). The plant enzyme has been termed D-enzyme. An enzymic activity of this nature forms part of the mammalian and yeast glycogen debranching system (see |FRAME: 3.2.1.33-RXN "EC 3.2.1.33, amylo-α-1,6-glucosidase"|).; natural substrates, polymer
   ids: MetaCyc RXN-1828
-  (EC 2.4.1): UDP-alpha-D-glucose + cholesterol = cholesteryl-alpha-D-glucoside + UDP + H+
   note: natural substrates
   ids: MetaCyc RXN-18283
- N-acetyl-beta-D-glucosaminide beta-(1,3)-galactosyltransferase (EC 2.4.1.86): UDP-alpha-D-galactose + core 3 = beta-D-galactosyl-(1rarr3)--N-acetyl-beta-D-glucosaminyl-1,3-N-acetyl-alpha-D-galactosaminyl-R + UDP + H+
   note: natural substrates, generic
   ids: MetaCyc RXN-18304
-  (EC 2.4.1.M19): UDP-alpha-D-galactose + deoxycholate = beta-D-galactosyl-deoxycholate + UDP
   note: natural substrates
   ids: MetaCyc RXN-18315
-  (EC 2.4.1.M19): UDP-alpha-D-galactose + chenodeoxycholate = beta-D-galactosyl-chenodeoxycholate + UDP
   note: natural substrates
   ids: MetaCyc RXN-18316
-  (EC 2.4.1.M19): UDP-alpha-D-galactose + cholate = beta-D-galactosyl-cholate + UDP
   note: natural substrates
   ids: MetaCyc RXN-18317
- rhamnogalacturonan I rhamnosyltransferase (EC 2.4.1.351): UDP-beta-L-rhamnose + alpha-D-galacturonate-[rhamnogalacturonan I oligosaccharide] = UDP + alpha-L-rhamnose-[rhamnogalacturonan I oligosaccharide]
   note: natural substrates, generic, polymer
   ids: MetaCyc RXN-18750
-  (EC 2.4.1.M27): UDP-alpha-D-galactofuranose + beta-D-Galf-(1rarr6)-alpha-D-Man-(1rarr6)-alpha-D-Man-[protein] = beta-D-Galf-(1rarr5)-beta-D-Galf-(1rarr6)-alpha-D-Man-(1rarr6)-alpha-Man-[protein] + UDP + H+
   note: natural substrates, protein
   ids: MetaCyc RXN-18816
- initiation-specific alpha-1,6-mannosyltransferase (EC 2.4.1.232): GDP-alpha-D-mannose + Man9GlcNAc2-[protein]  (isomer 9A1,2,3,4B1,3) = [protein]-L-asparagine-[(mannosyl)10(N-acetylglucosaminyl)2] (isomer 8A1,2,3,4B1,2,4) + GDP + H+
   note: natural substrates, generic, protein
   ids: MetaCyc RXN-18915
-  (EC 2.4.1): UDP-alpha-D-glucuronate + urolithin A = UDP + urolithin A 3-O-glucuronide + H+
   note: natural substrates
   ids: MetaCyc RXN-19225
-  (EC 2.4.1): UDP-alpha-D-glucuronate + isourolithin A = UDP + isourolithin A 3-O-glucuronide + H+
   note: natural substrates
   ids: MetaCyc RXN-19226
-  (EC 2.4.1): UDP-alpha-D-glucuronate + urolithin B = UDP + urolithin B 3-O-glucuronide + H+
   note: natural substrates
   ids: MetaCyc RXN-19227
-  (EC 2.4.1): UDP-alpha-D-glucuronate + urolithin A = UDP + urolithin A 8-O-glucuronide + H+
   note: natural substrates
   ids: MetaCyc RXN-19228
-  (EC 2.4.1): UDP-alpha-D-galactose + alpha-Gal-(1rarr2)-[alpha-(1rarr6)-oligomannan] = UDP + beta-Gal-(1rarr3)-alpha-Gal-(1rarr2)-[alpha-(1rarr6)-oligomannan] + H+
   note: natural substrates, generic, polymer
   ids: MetaCyc RXN-19357
-  (EC 2.4.1): UDP-alpha-D-glucose + N-(4-hydroxy-1H-indol-3-yl)formamide = 4-O-beta-D-glucosyl-indol-3-yl formamide + UDP + H+
   note: natural substrates
   ids: MetaCyc RXN-19580
- GDP-mannose:di-myo-inositol-1,3'-phosphate beta-1,2-mannosyltransferase (EC 2.4.1.361): GDP-alpha-D-mannose + bis(myo-inositol)-1,3'-phosphate = 2-O-(beta-D-mannosyl-(1rarr2)-beta-D-mannosyl)-bis(myo-inositol) 1,3'-phosphate + GDP + H+
   note: natural substrates
   ids: MetaCyc RXN-19967
- sucrose-1,6-alpha-glucan 3(6)-alpha-glucosyltransferase (EC 2.4.1.125); alpha-(1->3) branching sucrase (EC 2.4.1.362): sucrose + (1rarr6)-alpha-D-glucan = D-fructofuranose + (1rarr6)-alpha-glucan containing a (1rarr3)-alpha-D-glucose branch
   note: natural substrates, generic, polymer
   ids: MetaCyc RXN-20158
- beta-1,2-mannooligosaccharide synthase (EC 2.4.1.374): GDP-alpha-D-mannose + (1rarr2)-beta-D-mannan oligosaccharide = (1rarr2)-beta-D-mannan oligosaccharide + GDP
   note: natural substrates, generic, polymer
   ids: MetaCyc RXN-20951
-  (EC 2.4.1): UDP-alpha-D-glucose + gitoxin = purpurea glycoside B + UDP + H+
   note: natural substrates
   ids: MetaCyc RXN-20974
-  (EC 2.4.1.M58): UDP-alpha-D-quinovose + gitoxigenin = gitoxigenin 3-O-beta-D-quinovoside + UDP + H+
   note: natural substrates
   ids: MetaCyc RXN-20985
- alpha-(1->2) branching sucrase (EC 2.4.1.373): sucrose + (1rarr6)-alpha-D-glucan = D-fructofuranose + (1rarr6)-alpha-D-glucan with an alpha-(1rarr2)-branch
   note: natural substrates, polymer
   ids: MetaCyc RXN-21032
-  (EC 2.4.1): (3R)-3-hydroxynonanoyl-[acp] + coenzyme A = (3R)-hydroxynonanoyl-CoA + soluble [acyl-carrier protein]
   note: natural substrates, generic, protein
   ids: MetaCyc RXN-21037
- rhamnogalacturonan I galactosyltransferase (EC 2.4.1.375): UDP-alpha-D-galactose + rhamnogalacturonan I backbone = UDP + beta-D-galactosyl-(1rarr4)-[rhamnogalacturonan backbone] + H+
   note: natural substrates
   ids: MetaCyc RXN-21050
-  (EC 2.4.1.M65): UDP-alpha-D-glucose + kermesate = carminate + UDP + H+
   note: natural substrates
   ids: MetaCyc RXN-21541